Organism: Pediococcus pentosaceus (strain ATCC 25745 / CCUG 21536 / LMG 10740 / 183-1w)

Member: S-adenosylmethionine:tRNA ribosyltransferase-isomerase, gene queA (PEPE_1270), UniProt Q03ER1, EC 2.4.99.17
  7-aminomethyl-7-carbaguanosine(34) in tRNA + S-adenosyl-L-methionine = epoxyqueuosine(34) in tRNA + adenine + L-methionine + 2 H(+) [RHEA:32155]
  Location: Cytoplasm
  Evidence for the pathway: by sequence model
Member: Queuine tRNA-ribosyltransferase, gene tgt (PEPE_1269), UniProt Q03ER2, EC 2.4.2.29
  7-aminomethyl-7-carbaguanine + guanosine(34) in tRNA = 7-aminomethyl-7-carbaguanosine(34) in tRNA + guanine [RHEA:24104]
  Cofactors: Zn(2+)
  Function: Catalyzes the base-exchange of a guanine (G) residue with the queuine precursor 7-aminomethyl-7-deazaguanine (PreQ1) at position 34 (anticodon wobble position) in tRNAs with GU(N) anticodons (tRNA-Asp, -Asn, -His and -Tyr). Catalysis occurs through a double-displacement mechanism. The nucleophile active site attacks the C1' of nucleotide 34 to detach the guanine base from the RNA, forming a covalent enzyme-RNA intermediate. The proton acceptor active site deprotonates the incoming PreQ1, allowing a nucleophilic attack on the C1' of the ribose to form the product. After dissociation, two additional enzymatic reactions on the tRNA convert PreQ1 to queuine (Q), resulting in the hypermodified nucleoside queuosine (7-(((4,5-cis-dihydroxy-2-cyclopenten-1-yl)amino)methyl)-7-deazaguanosine).
  Evidence for the pathway: by sequence model

Pathway: tRNA-queuosine biosynthesis (trna modification) in Pediococcus pentosaceus (strain ATCC 25745 / CCUG 21536 / LMG 10740 / 183-1w).
